Reaction: Double-stranded DNA + PadR family transcriptional regulator <-> Protein-DNA complex (SABIO-RK)

Escherichia coli: enzyme, C3STX2. Source: Fur and the novel regulator YqjI control transcription of the ferric reductase gene yqjH in Escherichia coli (PMID 21097627).
  Double-stranded DNA + PadR family transcriptional regulator => Protein-DNA complex; concentration(Double-stranded DNA) 1e-08 M, concentration(PadR family transcriptional regulator) 2e-08 to 4e-07 M, Kd(Double-stranded DNA) 6.89e-08 M
  Double-stranded DNA + PadR family transcriptional regulator => Protein-DNA complex; Kd(Double-stranded DNA) 4.78e-08 M, concentration(PadR family transcriptional regulator) 2e-08 to 4e-07 M, concentration(Double-stranded DNA) 1e-08 M